Pathway figure: NFKB cell signaling pathwayUnder resting conditions, NFKB p65/p50 is kept inactive in the cytoplasm by the inhibitory protein IKB
Paper: Translational drugs targeting cancer stem cells in triple-negative breast cancer. Felipe P. de Oliveira, et al. Mol Ther Oncol. 2025 Sep 18;33(3). PMC12269295, F2
Text mining of the figure suggests these Homo sapiens genes: RELA, SYT1, GORASP1, WNK1, CD40, ARHGEF7, ASCC1, H3P40, IKBKG, CHUK, IKBKB, IKBKE, TBK1, IL1R1

Caption: NF-κB cell signaling pathwayUnder resting conditions, NF-κB p65/p50 is kept inactive in the cytoplasm by the inhibitory protein IκB. Under stimuli such as cytokines or stress, IκB is phosphorylated and degraded, releasing NF-κB p65/p50, which translocates to the nucleus and increases the expression of genes related to inflammation, the immune response, and cell survival
